Kinetic measurements of one enzymatic reaction
Bacillus subtilis: enzyme, ykfC (O35010). Source: Evolution of enzymatic activities in the enolase superfamily: functional assignment of unknown proteins in Bacillus subtilis and Escherichia coli as L-Ala-D/L-Glu epimerases (PMID 11747447).
  forward direction; recombinant; pH 8.5, 30 °C; Km(L-Alanyl-D-glutamyl-L-lysyl-D-alanine) 0.00012 ± 1e-05 M, kcat 2.6 ± 0.1 s^-1, kcat/Km(L-Alanyl-D-glutamyl-L-lysyl-D-alanine) 2.2e+04 M^-1 s^-1

Reaction: L-Alanyl-D-glutamyl-L-lysyl-D-alanine <-> L-lysine-D-alanine + L-Alanyl-L-glutamate (SABIO-RK)